MNXR160768: Phosphatidylinositol 3-kinase (16:0/16:0)

Reaction: Phosphatidylinositol(16:0/16:0) (MNXM1093608) + ATP (MNXM3) = 1-Phosphatidyl-1D-myo-inositol 3-phosphate(16:0/16:0) (MNXM1093628) + ADP (MNXM40333)
Not balanced or not checked.
Compounds:
- Phosphatidylinositol(16:0/16:0) (MNXM1093608; biggM:pail160)
- ATP (MNXM3; chebi:30616), C10H12N5O13P3, charge -4, SMILES NC1=NC=NC2=C1N=CN2[C@@H]1O[C@H](COP(=O)([O-])OP(=O)([O-])OP(=O)([O-])[O-])[C@@H](O)[C@H]1O
- 1-Phosphatidyl-1D-myo-inositol 3-phosphate(16:0/16:0) (MNXM1093628; biggM:pail3p160)
- ADP (MNXM40333; chebi:456216), C10H12N5O10P2, charge -3, SMILES NC1=NC=NC2=C1N=CN2[C@@H]1O[C@H](COP(=O)([O-])OP(=O)([O-])[O-])[C@@H](O)[C@H]1O

The same reaction in each source database:
- BiGG PIP3K_PALM_PALM_c (Phosphatidylinositol 3-kinase (16:0/16:0)): ADP C10H12N5O10P2 + H+ + 1-Phosphatidyl-1D-myo-inositol 3-phosphate(16:0/16:0) = ATP C10H12N5O13P3 + Phosphatidylinositol(16:0/16:0)
